hVPs34 Complex III (vVps34 Class III PI3K complex with Rubicon)
Signalling relations curated in SPIKE. Organism: Homo sapiens.
localizes to endosomes, suppresses autophagy

- Complex with members: BECN1, PIK3C3, UVRAG, PIK3R4, RUBCN
- Downstream: hVPs34 Complex III activates (+) PI3P by phosphorylation. PI3K phosphorylates PtdIns [Zhong 2009, PMID 19270693] [Matsunaga 2009, PMID 19270696]
- Downstream: hVPs34 Complex III activates (+) PIP3 by phosphorylation. PI3K phosphorylates PtdIns [Matsunaga 2009, PMID 19270696] [Zhong 2009, PMID 19270693]
- Interacts with: Endosome [PMID 19270693, 19270696]